Coenzyme A biosynthesis in Wolbachia pipientis subsp. Culex pipiens (strain wPip)

Class: Cofactor biosynthesis

Sub-pathway: CoA from (R)-pantothenate
Step 4 of 5: Phosphopantetheine adenylyltransferase, gene coaD (WP0057), UniProt B3CMX3, EC 2.7.7.3
  (R)-4'-phosphopantetheine + ATP + H(+) = 3'-dephospho-CoA + diphosphate [RHEA:19801]
  Cofactors: Mg(2+)
  Location: Cytoplasm
  Evidence for the pathway: by sequence model
